EC 4.2.3.69: (+)-alpha-barbatene synthase

Reaction catalysed:
- (2E,6E)-farnesyl diphosphate = (+)-alpha-barbatene + diphosphate
Comments:
- The recombinant enzyme from the plant Arabidopsis thaliana produces 27.3% alpha-barbatene, 17.8% thujopsene (cf. EC 4.2.3.79) and 9.9% beta-chamigrene (cf. 4.2.3.78) plus traces of other sesquiterpenoids.
Class: Lyases (EC 4.-.-.-) > Carbon-oxygen lyases (EC 4.2.-.-) > Acting on phosphates (EC 4.2.3.-)
Rhea reactions: (2E,6E)-farnesyl diphosphate = (+)-alpha-barbatene + diphosphate (RHEA:29499)
Cofactors recorded on its proteins: Mg(2+) (1), Mn(2+) (1)
Pathways recorded on its proteins:
- Secondary metabolite biosynthesis; terpenoid biosynthesis (1)

Swiss-Prot proteins (1 in 1 organisms):
- Arabidopsis thaliana (Mouse-ear cress): BS (Q4KSH9)
